Subunit: COL14A1
Organism: Homo sapiens

Complexes listed under this subunit:
1. Collagen type XIV trimer: COL14A1 [ComplexPortal; PMID 17876790, 14755292, 1916105]